BAFF and APRIL signaling pathways in B cells
Innate control of B cell responses. Andrea Cerutti, et al. Trends Immunol. ;32(5):202-211. PMC3090458, F3

BAFF and APRIL signaling pathways in B cells. Soluble BAFF multimers or cell-bound APRIL multimers trigger recruitment of TRAF2, TRAF5 and TRAF6 to TACI, thereby activating an IKK complex that mediates phosphorylation of IκBα, followed by proteasomal degradation of IκBα. In the absence of IκBα, p50–p65 and p50c-Rel (not shown), NF-κB dimers translocate from the cytoplasm to the nucleus, where they activate genes involved in Ig CSR and production. A TACI highly conserved (THC) domain also recruits MyD88 similarly to TLR4 (expressed by mouse but not human B cells), TLR7, TLR8 and TLR9, which are receptors for microbial lipolpolysaccharide (LPS), single-stranded RNA and CpG-rich DNA. These TLRs are particularly abundant in B cells and recruit MyD88 through a TIR domain. MyD88 signals from TACI and TLRs activate IKK through IRAK-1, IRAK-4, TRAF6, TAK-1, TAB-1 (TAK-1-binding protein 1), and TAB-2 (TAK-1-binding protein 2). Soluble BAFF trimers induce recruitment of TRAF3 to BAFF-R, followed by TRAF3 degradation through a mechanism involving interaction of TRAF3 with TRAF2 and MALT1. In the absence of TRAF3, NIK elicits phosphorylation of p100, followed by processing of p100 to p52 and translocation of p52-RelB complexes from the cytoplasm to the nucleus, where they activate genes involved in B cell survival. BAFF-R can also activate the canonical NF-κB pathway through a mechanism that remains unclear. CSR, class switch recombination; IkB, inhibitor of NF-κB; IKK, IκB kinase; IRAK, IL-1 receptor-associated kinase; MALT1, mucosa-associated lymphoid tissue lymphoma translocation protein 1; MyD88, myeloid differentiation primary response gene 88; NIK, NF-κB-inducing kinase; TIR doman, Toll-IL-1 receptor domain; TRAF, TNF receptor-associated factor.

Possible Homo sapiens genes, matched automatically to the figure's text: TLR4, TRAF5, TRAF6, MYD88, TRAF2, TRAF3, TLR9, TLR7, TLR8, TAB1
